Protein lipoylation via endogenous pathway in Gloeobacter violaceus (strain ATCC 29082 / PCC 7421)

Class: Protein modification

Sub-pathway: protein N(6)-(lipoyl)lysine from octanoyl-[acyl-carrier-protein]
Step 1 of 2: Octanoyltransferase, gene lipB (gll4414), UniProt Q7ND22, EC 2.3.1.181
  octanoyl-[ACP] + L-lysyl-[protein] = N(6)-octanoyl-L-lysyl-[protein] + holo-[ACP] + H(+) [RHEA:17665]
  Location: Cytoplasm
  Function: Catalyzes the transfer of endogenously produced octanoic acid from octanoyl-acyl-carrier-protein onto the lipoyl domains of lipoate-dependent enzymes. Lipoyl-ACP can also act as a substrate although octanoyl-ACP is likely to be the physiological substrate.
  Evidence for the pathway: by sequence model
Step 2 of 2: Lipoyl synthase 1, gene lipA1 (gll1029), UniProt Q7NLU2, EC 2.8.1.8
  [[Fe-S] cluster scaffold protein carrying a second [4Fe-4S](2+) cluster] + N(6)-octanoyl-L-lysyl-[protein] + 2 oxidized [2Fe-2S]-[ferredoxin] + 2 S-adenosyl-L-methionine + 4 H(+) = [[Fe-S] cluster scaffold protein] + N(6)-[(R)-dihydrolipoyl]-L-lysyl-[protein] + 4 Fe(3+) + 2 hydrogen sulfide + 2 5'-deoxyadenosine + 2 L-methionine + 2 reduced [2Fe-2S]-[ferredoxin] [RHEA:16585]
  Cofactors: [4Fe-4S] cluster
  Location: Cytoplasm
  Evidence for the pathway: by sequence model
Step 2 of 2: Lipoyl synthase 2, gene lipA2 (gll3526), UniProt Q7NFJ9, EC 2.8.1.8
  [[Fe-S] cluster scaffold protein carrying a second [4Fe-4S](2+) cluster] + N(6)-octanoyl-L-lysyl-[protein] + 2 oxidized [2Fe-2S]-[ferredoxin] + 2 S-adenosyl-L-methionine + 4 H(+) = [[Fe-S] cluster scaffold protein] + N(6)-[(R)-dihydrolipoyl]-L-lysyl-[protein] + 4 Fe(3+) + 2 hydrogen sulfide + 2 5'-deoxyadenosine + 2 L-methionine + 2 reduced [2Fe-2S]-[ferredoxin] [RHEA:16585]
  Cofactors: [4Fe-4S] cluster
  Location: Cytoplasm
  Evidence for the pathway: by sequence model
